MNXR195592: Tetrathionate Reductase

Reaction: 2 thiosulfate [side 1] + menaquinone-8 [side 2] = menaquinol-8 [side 2] + tetrathionate [side 1]
Mass and charge balanced. Transport between compartments.
Compounds:
- thiosulfate (MNXM1094289; chebi:33542), HO3S2, charge -1, SMILES [H]SS(=O)(=O)[O-]
- menaquinone-8 (MNXM1370054; chebi:44027), C51H72O2, charge 0, SMILES CC(C)=CCC/C(C)=C/CC/C(C)=C/CC/C(C)=C/CC/C(C)=C/CC/C(C)=C/CC/C(C)=C/CC/C(C)=C/CC1=C(C)C(=O)C2=C(C=CC=C2)C1=O
- menaquinol-8 (MNXM1368770; chebi:61684), C51H74O2, charge 0, SMILES CC(C)=CCC/C(C)=C/CC/C(C)=C/CC/C(C)=C/CC/C(C)=C/CC/C(C)=C/CC/C(C)=C/CC/C(C)=C/CC1=C(C)C(O)=C2C=CC=CC2=C1O
- tetrathionate (MNXM1781; chebi:15226), O6S4, charge -2, SMILES O=S(=O)([O-])SSS(=O)(=O)[O-]

The same reaction in each source database:
- ModelSEED rxn30533 (Tetrathionate Reductase; TTTONR1e): Tetrathionate [outside] + Menaquinol 8 [inside] = 2 H2S2O3 [outside] + Menaquinone 8 [inside]
